Reaction: water (CHEBI:15377) + N-acetyl-alpha-D-muramoyl-L-alanine (CHEBI:28920) => 2-acetamido-3-O-[(1R)-1-carboxylatoethyl]-2-deoxy-D-glucopyranose (CHEBI:28881) + hydron (CHEBI:15378) + L-alanine zwitterion (CHEBI:57972)

Catalytic residues:
- Tyr47 (Tyr46 in PDB 1lba chain A, CATH 3.40.80.10): proton shuttle (general acid/base)
- His18 (His17 in PDB 1lba chain A, CATH 3.40.80.10): 
- Cys131 (Cys130 in PDB 1lba chain A, CATH 3.40.80.10): 
- His123 (His122 in PDB 1lba chain A, CATH 3.40.80.10): 
- Lys129 (Lys128 in PDB 1lba chain A, CATH 3.40.80.10): electrostatic stabiliser

Mechanism proposal 1 (rating 3 of 3): A tentative mechanism has been put forward by analogy with the other zinc proteases, specifically caboxypeptidase A. A positively charged lysine forms a bond to the carbonyl group of the amide link polarising it and allowing nucleophilic attack by a zinc bound hydroxide activated by a negatively charged tyrosine. This is followed by bond cleavage and donation of a proton to the leaving amino group.
Step 1. 
References: (PMID:8171031)

The enzyme is N-acetylmuramoyl-L-alanine amidase (EC 3.5.1.28), M-CSA entry 586. Reference protein: 3.5 (P00806) of Escherichia phage T7 (Bacteriophage T7).
T7 lysosome is a bifunctional protein found only in T7 phage. It has amidase activity in cleaving the amide bond between N-acetyl-muramic acid and L-alanine in the bacterial cell wall. It also acts as an inhibitor of T7 RNA polymerase, which provides a feedback mechanism that shuts off late transcription during infection and stimulates DNA replication. T7 lysosyme differs from the previously well-studied egg-white and phage T4 lysosymes not only in having an interaction with T7 RNA polymerase but also in the chemistry of lysis: it cuts the amide bond between N-acetylmuramic acid and L-alanine rather than the glycosidic bond between N-acetylmuramic acid and N-acetylglucosamine in the peptidoglycan layer of bacterial cell walls.
